# PD157672
Type: synthetic organic

Targets:
NK3 receptor [TACR3] (antagonist, selective; pIC50 7.8-7.9; human; PMID 8702757, 8648606)
NK3 receptor [TACR3] (antagonist, selective; pKi 7.8-8.0; human; PMID 7476898)